A compound

Properties
- Formula: C30H50O
- Exact mass: 426.3862
- Mol weight: 426.72

Classification
- Lipids > PR  Prenol lipids > PR01 Isoprenoids > PR0106 C30 isoprenoids (triterpenes) > PR010620 Neohopane, fernane, adianane and filicane triterpenoids

This compound is Simiarenol.
KEGG compound C17901

Cross-references
- CAS: 1615-94-7
- PubChem: 103061386
- ChEBI: 81371
